Pathway figure: Pseudomonas exotoxin A (PE)-immunotoxin pathway
Paper: Mechanisms of Resistance to Immunotoxins Containing Pseudomonas Exotoxin A in Cancer Therapy. Michael Dieffenbach, et al. Biomolecules. 2020 Jul;10(7):979. PMC7408526, F1
Text mining of the figure suggests these Homo sapiens genes: FURIN, MCL1, BAK1

Caption: Pseudomonas exotoxin A (PE)-immunotoxin pathway. PE-based immunotoxins such as the mesothelin-targeting immunotoxin SS1P or LMB-100 act through a pathway involving (1) binding to the target antigen and internalization, (2) processing and trafficking, (3) inhibition of protein synthesis, and (4) induction of apoptosis. Abbreviations: PE: Pseudomonas exotoxin A; Fv: fragment variable; PE38: truncated PE fragment; EF2: elongation factor 2.
